Organism: Arabidopsis thaliana
Source: AraCyc 15.0

Reaction steps:
1. 4-aminobutanoate + pyruvate => succinate semialdehyde + L-alanine (EC 2.6.1.96)
   enzyme: 4-aminobutyrate:pyruvate transaminase, encoded by POP2 (AT3G22200.2); evidence: curator inference, PMID 12859897
2. H2O + NAD+ + succinate semialdehyde => 2 H+ + NADH + succinate (EC 1.2.1.24)
   enzyme: succinic semialdehyde dehydrogenase, encoded by AT1G79440.1; inhibited by ATP (noncompetitive), AMP (competitive), ADP, NADH (competitive); evidence: experimental, PMID 10517851, 12740438. Note: The optimum pH is between 9.0 and 9.5. The enzyme is highly specific for succinate semialdehyde. It does not use formaldehyde, propionaldehyde, glycerine aldehyde, or ethanol. It has very low activity towards acetaldehyde and glutaraldehyde. With respect to succinate semialdehyde, the enzyme does not follow Michaelis-Menten kinetics. The K0.5 for succinate semialdehyde is 15 uM. The enzyme exclusively uses NAD+ as a cofactor. The enzyme activity of SSADH1 is regulated by adenine nucleotides. AMP is a competitive inhibitor with respect to NAD+. The Ki is 2.9 mM. ADP is a mixed-competitive inhibitor. Both Kic and Kiu are in the millimolar range. ATP is a noncompetitive inhibitor. The Kic is 2.5 mM and the Kiu is 8 mM.   SSADH1 knockout mutants are sensitive to heat and UV stress. Both UV and heat cause rapid increase of reactive oxygen[PMID 12740438].

Genes (2): POP2, ALDH5F1

This is the pathway 4-aminobutanoate degradation IV

Identifier: PWY-6473
Synonyms: GABA metabolism during fruit ripening
Pathway class: 4-Aminobutanoate Degradation
Evidence: experimental

Summary:
"General background: 4-aminobutyrate (syn. γ-aminobutyrate - GABA), a non-protein amino acid represents an important component of the free amino acid pool in plants [PMID 10529826]. It has been demonstrated that GABA is involved in many physiological incidents in plants such as stress protection, contribution to C:N balance, regulation of cytosolic pH, defense against pathogens, and a role of osmoregulation in the cell (for comprehensive review see [PMID 15003233]. In addition a new role has been attributed to GABA, the role of a signaling compound involved in plant glutamate regulation [PMID 14624837] [PMID 15003233].

About the pathway: The degradation of γ:-aminobutyrate (also referred to as GABA shunt) comprises basically three enzymatic steps, a decarboyxlation step from glutamate (compare L-glutamate degradation IV), a transamination step that converts GABA into succinic semialdehyde followed by a dehydrogenase that forms succinate. Succinate than may enter the TCA cycle II (plants and fungi) which is a central component of carbohydrate metabolism.

The following enzyme, succinic semialdehyde dehydrogenase (SSADH) can catalyze the turnover of the semialdehyde to succinate either using NAD or NADP as cofactors. So far only the NAD-dependent succinic semialdehyde dehydrogenase has been identified and characterized in <Arabidopsis thaliana [PMID 12740438] [PMID 10517851]. Arabiodpsis mutants deficient in SSADH are characterized by the accumulation of reactive oxygen intermediates (ROI) that causes necrotic lesions and dwarfism. Moreover these plants accumulate γ-hydroxybutyrate a side product which may be the reason for observed aberrant phenotypes indicating a possible relationship between GABA shunt and the occurrence of ROI [PMID 15642352]. About This Pathway

4-aminobutanoate is a neurotransmitter inhibitor and is known to lower the blood pressure in humans [PMID 12627188]. The foods containing 4-aminobutanoate or GABA receives a lot of attention due to their known human health benefits. Wheat germ, wine and chocolate are some of the food products containing 4-aminobutanoate. Several plants synthesize GABA under stress conditions such as anaerobic conditions, low pH, low or high temperatures, darkness, and mechanical manipulation. GABA in plants provides protection against oxidative stress, and is also involved in pollen growth and development. Solanum lycopersicum plants have relatively higher levels of GABA [PMID 17955994], the molecular mechanism underlying GABA accumulation and catabolism is only now being revealed with several enzymes in this pathways being cloned and characterized [PMID 18713763].

It is currently assumed that the main GABA transaminase in plants utilizes pyruvate rather than 2-ketoglutarate. In Arabidopsis thaliana, only the AT3G22200-LER gene, which encodes a pyruvate-dependent transminase (GABA-TP), have been isolated. In an in vitro study, recombinant Arabidopsis GABA-TP used pyruvate and glyoxylate but not 2;-ketoglutarate as an amine acceptor. The GABA contents in flowers of an Arabidopsis GABA-TP-disrupted mutant were 100-fold higher than those measured in wild-type plants [PMID 12859897]. Transaminase activity has also been studied in soybean seeds, rice roots, tobacco leaves, radish mature leaves, tomato leaves and potato tubers, and in all of these cases, pyruvate-dependent activities were 1.2-19 times higher than 2-ketoglutarate-dependent activities [PMID 16658005, 16663565].

The dehydrogenases studied from plants so far appear to prefer NAD [PMID 18713763].
